A KEGG ortholog group

Functional classification
- KEGG Orthology (KO) > Brite Hierarchies > Protein families: metabolism > Cytochrome P450
- Enzymes > 1. Oxidoreductases > 1.14  Acting on paired donors, with incorporation or reduction of molecular oxygen > 1.14.14  With reduced flavin or flavoprotein as one donor, and incorporation of one atom of oxygen into the other donor > 1.14.14.115  this ortholog
- Cytochrome P450 > Cytochrome P450, plant type > CYP72 family

This ortholog is 11-oxo-beta-amyrin 30-oxidase.
KEGG ortholog K17873
Symbol: CYP72A
EC: 1.14.14.115

References
- Seki H et al. Triterpene functional genomics in licorice for identification of CYP72A154 involved in the biosynthesis of glycyrrhizin. Plant Cell 23:4112-23 (2011) PMID:22128119 [CYP72A154]
